MIBiG BGC0000632: brasilicardin A

Organism: Nocardia terpenica (NCBI taxon 455432)
Biosynthetic class: terpene; saccharide
Locus: KV411304.1, positions 2720627-2736748
Annotation: completeness unknown, quality questionable.

Compounds
- brasilicardin A: C45H68N2O16, 892.4569 Da; SMILES [H][C@@]1(O[C@H]2C[C@]3(C)[C@]([H])(CC[C@@]4(C)[C@@H](C[C@H](OC)[C@H](N)C(O)=O)C(C)=CC[C@]34[H])C(C)(C)[C@@H]2O)O[C@@H](C)[C@H](OC(=O)C2=CC=CC(O)=C2)[C@@H](O[C@]2([H])O[C@H](CO)[C@@H](O)[C@H](O)[C@H]2NC(C)=O)[C@H]1O; bioactivity: antifungal, cytotoxic; database ids npatlas:NPA012735

Genes, in cluster order
- bra12 (AWN90_33370, KZM73513.1): hypothetical protein. predicted role: regulatory; transcriptional activator of the brasilicardin gene cluster
- bra11 (AWN90_33375, KZM73514.1): hypothetical protein. predicted role: biosynthetic, additional
- bra10 (AWN90_33380, KZM73515.1): hypothetical protein. predicted role: biosynthetic, additional; domains Glycos_transf_2
- bra9 (AWN90_33385, KZM73516.1): hypothetical protein
- bra8 (AWN90_33390, KZM74098.1): hypothetical protein
- bra7 (AWN90_33395, KZM73517.1): hypothetical protein. predicted role: biosynthetic, additional; domain order AMP-binding
- bra6 (AWN90_33400, KZM73518.1): hypothetical protein. predicted role: biosynthetic, additional; domains p450
- bra5 (AWN90_33405, KZM73519.1): hypothetical protein. predicted role: biosynthetic, additional
- bra4 (AWN90_33410, KZM73520.1): hypothetical protein. predicted role: biosynthetic; domains terpene_cyclase
- bra3 (AWN90_33415, KZM74099.1): hypothetical protein
- bra2 (AWN90_33420, KZM73521.1): hypothetical protein. predicted role: biosynthetic, additional
- bra1 (AWN90_33425, KZM74100.1): hypothetical protein. predicted role: biosynthetic, additional; domain order Aminotran_1_2
- bra0 (AWN90_33430, KZM73522.1): taurine dioxygenase. predicted role: biosynthetic, additional; domain order TauD

References: PMID 18503195, PMID 27979943, PMID 29045029